Pathway: L-histidine biosynthesis
Organism: Janthinobacterium sp. (strain Marseille) (Minibacterium massiliensis)

Class: Amino-acid biosynthesis

Sub-pathway: L-histidine from 5-phospho-alpha-D-ribose 1-diphosphate
Step 1 of 9: ATP phosphoribosyltransferase, gene hisG (mma_3289), UniProt A6T382, EC 2.4.2.17
  1-(5-phospho-beta-D-ribosyl)-ATP + diphosphate = 5-phospho-alpha-D-ribose 1-diphosphate + ATP [RHEA:18473]
  Location: Cytoplasm
  Evidence for the pathway: by sequence model
Step 1 of 9: ATP phosphoribosyltransferase regulatory subunit, gene hisZ (mma_2118), UniProt A6SZW1
  Location: Cytoplasm
  Function: Required for the first step of histidine biosynthesis. May allow the feedback regulation of ATP phosphoribosyltransferase activity by histidine.
  Evidence for the pathway: by sequence model
Step 2 of 9: Phosphoribosyl-ATP pyrophosphatase, gene hisE (mma_3281), UniProt A6T374, EC 3.6.1.31
  1-(5-phospho-beta-D-ribosyl)-ATP + H2O = 1-(5-phospho-beta-D-ribosyl)-5'-AMP + diphosphate + H(+) [RHEA:22828]
  Location: Cytoplasm
  Evidence for the pathway: by sequence model
Step 3 of 9: Phosphoribosyl-AMP cyclohydrolase, gene hisI (mma_3282), UniProt A6T375, EC 3.5.4.19
  1-(5-phospho-beta-D-ribosyl)-5'-AMP + H2O = 1-(5-phospho-beta-D-ribosyl)-5-[(5-phospho-beta-D-ribosylamino)methylideneamino]imidazole-4-carboxamide [RHEA:20049]
  Cofactors: Mg(2+), Zn(2+)
  Location: Cytoplasm
  Function: Catalyzes the hydrolysis of the adenine ring of phosphoribosyl-AMP.
  Evidence for the pathway: by sequence model
Step 4 of 9: 1-(5-phosphoribosyl)-5-[(5-phosphoribosylamino)methylideneamino] imidazole-4-carboxamide isomerase, gene hisA (mma_3284), UniProt A6T377, EC 5.3.1.16
  1-(5-phospho-beta-D-ribosyl)-5-[(5-phospho-beta-D-ribosylamino)methylideneamino]imidazole-4-carboxamide = 5-[(5-phospho-1-deoxy-D-ribulos-1-ylimino)methylamino]-1-(5-phospho-beta-D-ribosyl)imidazole-4-carboxamide [RHEA:15469]
  Location: Cytoplasm
  Evidence for the pathway: by sequence model
Step 5 of 9: Imidazole glycerol phosphate synthase subunit HisF, gene hisF (mma_3283), UniProt A6T376, EC 4.3.2.10
  5-[(5-phospho-1-deoxy-D-ribulos-1-ylimino)methylamino]-1-(5-phospho-beta-D-ribosyl)imidazole-4-carboxamide + L-glutamine = D-erythro-1-(imidazol-4-yl)glycerol 3-phosphate + 5-amino-1-(5-phospho-beta-D-ribosyl)imidazole-4-carboxamide + L-glutamate + H(+) [RHEA:24793]
  Location: Cytoplasm
  Function: IGPS catalyzes the conversion of PRFAR and glutamine to IGP, AICAR and glutamate. The HisF subunit catalyzes the cyclization activity that produces IGP and AICAR from PRFAR using the ammonia provided by the HisH subunit.
  Evidence for the pathway: by sequence model
Step 6 of 9: Imidazoleglycerol-phosphate dehydratase, gene hisB (mma_3286), UniProt A6T379, EC 4.2.1.19
  D-erythro-1-(imidazol-4-yl)glycerol 3-phosphate = 3-(imidazol-4-yl)-2-oxopropyl phosphate + H2O [RHEA:11040]
  Location: Cytoplasm
  Evidence for the pathway: by sequence model
